EC 4.2.3.177: beta-thujene synthase

Reaction catalysed:
- (2E)-geranyl diphosphate = beta-thujene + diphosphate
Comments:
- Isolated from the plant Cananga odorata var. fruticosa (ylang ylang).
- The enzyme forms roughly equal proportions of beta-thujene, sabinene, beta-pinene and alpha-terpinene see EC 4.2.3.109/EC 4.2.3.110, EC 4.2.3.120/4.2.3.122, EC 4.2.3.115.
Class: Lyases (EC 4.-.-.-) > Carbon-oxygen lyases (EC 4.2.-.-) > Acting on phosphates (EC 4.2.3.-)
Rhea reactions: (2E)-geranyl diphosphate = beta-thujene + diphosphate (RHEA:54072)
Cofactors recorded on its proteins: Mg(2+) (1)
Pathways recorded on its proteins:
- Secondary metabolite biosynthesis; terpenoid biosynthesis (1)

Swiss-Prot proteins (1 in 1 organisms):
- Cananga odorata (Ylang-ylang tree) (Uvaria odorata): TPS1 (A0A7G5KLV0)
